Reaction: D-Tartrate <-> H2O + Oxaloacetate (SABIO-RK)
KEGG Reaction: R00340
MetaNetX Reaction: MNXR97802
Rhea Reaction: 18289 18290 18291 18292
MetaCyc Reaction: D--TARTRATE-DEHYDRATASE-RXN

Bradyrhizobium diazoefficiens: D(-)-tartrate dehydratase (EC 4.2.1.81), tarD (Q89FH0). Source: Evolution of Enzymatic Activities in the Enolase Superfamily: d-Tartrate Dehydratase from Bradyrhizobium japonicum (PMID 17144653).
  - D-Tartrate => H2O + Oxaloacetate; recombinant; pH 7.5, 25 °C; kcat 7.3 ± 0.1 s^-1, kcat/Km(D-Tartrate) 8.5e+04 M^-1 s^-1, concentration(D-Tartrate) 2e-05 to 0.01 M, Km(D-Tartrate) 8.6e-05 ± 7e-06 M
  - D-Tartrate => H2O + Oxaloacetate
  - D-Tartrate => Oxaloacetate + H2O
  - D-Tartrate => Oxaloacetate + H2O; inhibited by meso-Tartrate; rate law Competitive inhibition; recombinant; pH 7.5, 25 °C; Ki(meso-Tartrate) 2e-05 M